Alterations in the levels of metabolites and mRNA transcripts that are crucial to energy metabolism in NAF-1(−) MCF-7 cells
Activation of apoptosis in NAF-1-deficient human epithelial breast cancer cells. Sarah H. Holt, et al. J Cell Sci. 2016 Jan 1;129(1):155-165. PMC4732299, F5

Alterations in the levels of metabolites and mRNA transcripts that are crucial to energy metabolism in NAF-1(−) MCF-7 cells. Metabolic pathway maps showing the metabolites and transcripts that are substantially altered in NAF-1(−) MCF-7 cells and that are involved in glycolysis, the pentose phosphate pathway, fatty acid synthesis and β-oxidation, the TCA cycle and the urea cycle. Altered metabolites are outlined with blue ovals with the alteration indicated with arrows, and the percentage or fold change is given below each. Genes whose transcription is altered are outlined with a green box with the alteration indicated by arrows, and the percentage or fold change is given below each. Only metabolites and transcripts that showed a significant change (*P<0.05) in NAF-1(−) compared to negative controls are shown. Reactions that are potentially increased due to increases of metabolite or transcription are indicated by heavier arrow weights. Reactions that are potentially decreased, as indicated by decreases in metabolites or transcription are indicated by lighter, dashed arrow weights. Results indicate increased glycolysis and fatty acid metabolism, with possible dysfunction of the TCA cycle requiring utilization of glutamine (with possible glutamine-dependent reductive carboxylation) and consequently increased flux through the urea cycle. The inset in the figure showing graphs is a comparison of the AMP:ATP, GMP:GTP and NAD+:NADH ratios between MCF7 NAF-1(−) and MCF7 scrambled-vector controls.

Automatic matches of the figure's words to Homo sapiens gene names (unchecked): ME1, ACLY, ACACB, FASN, NAF1, GOT1, ME3, SCD, PCK2, MDH2, ACO2, PGM1, ECI2, GIP, ACADVL, CRAT, GLUL, TKT, BPGM, BED, TALDO1, LDHA
